MNXR167832: pikromycin synthase

Reaction: 2 oxidized [2Fe-2S]-[ferredoxin] (MNXM1089881) + neomethymycin (MNXM1364049) + H2O (WATER) = 2 reduced [2Fe-2S]-[ferredoxin] (MNXM1089882) + 10-deoxymethymycin (MNXM1363803) + O2 (MNXM735438)
Not balanced or not checked.
EC numbers: 1.14.15.33 (pikromycin synthase)

The same reaction in each source database:
- Rhea 40543: 10-deoxymethymycin + 2 reduced [2Fe-2S]-[ferredoxin] + O2 + 2 H(+) = neomethymycin + 2 oxidized [2Fe-2S]-[ferredoxin] + H2O
